Type: chemical
Organism: Homo sapiens

Targets:
- [this chemical] down-regulates the activity of BRAF by chemical inhibition. PMID 23094782

Regulator: vemurafenib
Identifier: CHEBI:63637